MNXR167633: reaction in the MetaNetX namespace

Reaction: (3R)-hydroxy-(11Z,14Z,17Z,20Z,23Z)-hexacosapentaenoyl-CoA (MNXM145991) + NADP(+) (MNXM5) = 3-oxo-(11Z,14Z,17Z,20Z,23Z)-hexacosapentaenoyl-CoA (MNXM146086) + H(+) (MNXM1) + NADPH (MNXM738702)
Mass and charge balanced.

The same reaction in each source database:
- Rhea 39483: 3-oxo-(11Z,14Z,17Z,20Z,23Z)-hexacosapentaenoyl-CoA + NADPH + H(+) = (3R)-hydroxy-(11Z,14Z,17Z,20Z,23Z)-hexacosapentaenoyl-CoA + NADP(+)
